Ortholog: Xanthomonas phage DNA polymerase exonuclease subunit
KEGG ortholog K27278
